MNXR192440: L-asparaginase

Reaction: L-asparagine + H2O = L-aspartate + NH4(+)
Mass and charge balanced.
EC numbers: 3.4.19.5 (beta-aspartyl-peptidase); 3.5.1.1 (asparaginase); 3.5.1.26 (N(4)-(beta-N-acetylglucosaminyl)-L-asparaginase); 3.5.1.38 (glutamin-(asparagin-)ase); 3.5.5.4 (cyanoalanine nitrilase)

The same reaction in each source database:
- BiGG ASNN (L-asparaginase): L-Aspartate + Ammonium = L-Asparagine + H2O H2O
- BiGG ASNN_1 (L-asparaginase): L-Aspartate + H+ + Ammonia = L-Asparagine + H2O H2O
- BiGG ASNNe (L asparaginase extracellular): L-Aspartate + Ammonium = L-Asparagine + H2O H2O
- BiGG ASNNg (L-asparaginase (glycosome)): L-Aspartate + Ammonium = H2O H2O + L-Asparagine
- BiGG ASNNm (L-asparaginase (mitochondrial)): L-Aspartate + Ammonium = L-Asparagine + H2O H2O
- BiGG ASNNpp (L-asparaginase): L-Aspartate + Ammonium = L-Asparagine + H2O H2O
- BiGG ASPSE (Asparaginase): L-Aspartate + Ammonium = H2O H2O + H+ + L-Asparagine
- KEGG R00485 (L-asparagine amidohydrolase): L-Asparagine + H2O <=> L-Aspartate + Ammonia
- MetaCyc ASPARAGHYD-RXN: L-asparagine + H2O => L-aspartate + ammonium
- Rhea 21016: L-asparagine + H2O = L-aspartate + NH4(+)
- SABIO-RK 917: H2O + L-Asparagine = L-Aspartate + NH3
- ModelSEED rxn00342 (L-Asparagine amidohydrolase; L-asparaginase; L-asparaginase 1; L-asparagine amidohydrolase; R00485; alpha-asparaginase; asparaginase; asparaginase II; colaspase; crasnitin; elspar; leunase): H2O + L-Asparagine = NH3 + L-Aspartate
- ModelSEED rxn19208 (L-asparaginase; ASPARAGHYD-RXN.p; L-Asparagine amidohydrolase; L-asparaginase 1; L-asparagine amidohydrolase; alpha-asparaginase; asparaginase; asparaginase II; colaspase; crasnitin; elspar; leunase): H2O + L-Asparagine = NH3 + L-Aspartate
- ModelSEED rxn29950 (L-asparaginase; ASNNpp; L-Asparagine amidohydrolase; L-asparaginase 1; L-asparagine amidohydrolase; alpha-asparaginase; asparaginase; asparaginase II; colaspase; crasnitin; elspar; leunase): H2O + L-Asparagine = NH3 + L-Aspartate
- ModelSEED rxn29992 (L-asparaginase; ASNN; L-Asparagine amidohydrolase; L-asparaginase 1; L-asparagine amidohydrolase; alpha-asparaginase; asparaginase; asparaginase II; colaspase; crasnitin; elspar; leunase): H2O + L-Asparagine = NH3 + L-Aspartate
- ModelSEED rxn30353 (L-asparaginase, extracellular; ASNNe; L-Asparagine amidohydrolase; L-asparaginase; L-asparaginase 1; L-asparagine amidohydrolase; alpha-asparaginase; asparaginase; asparaginase II; colaspase; crasnitin; elspar; leunase): H2O + L-Asparagine = NH3 + L-Aspartate
- ModelSEED rxn30618 (ASPARAGHYD-RXN; L-Asparagine amidohydrolase; L-asparaginase; L-asparaginase 1; L-asparagine amidohydrolase; alpha-asparaginase; asparaginase; asparaginase II; colaspase; crasnitin; elspar; leunase; reac_198): H2O + L-Asparagine = NH3 + L-Aspartate
- ModelSEED rxn34558 (asparaginase; L-Asparagine amidohydrolase; L-asparaginase; L-asparaginase 1; L-asparagine amidohydrolase; R_ASPSE; alpha-asparaginase; asparaginase II; colaspase; crasnitin; elspar; leunase): H2O + L-Asparagine = NH3 + L-Aspartate
- VMH ASNNm: Water + L-asparagine => L-aspartate + Ammonium
- VMH r0127: Water + L-asparagine => Ammonium + L-aspartate
